Pathway figure: Hyphal morphogenesis and HOG MAPK pathway
Paper: Functions of Candida albicans cell wall glycosidases Dfg5p and Dcw1p in biofilm formation and HOG MAPK pathway. Ryan Mancuso, et al. PeerJ. 2018;6:e5685. PMC6166624, F11
Automatic matches of the figure's words to Homo sapiens gene names (unchecked): MAPKAP1, HK1, KCNA4, KLK1, HOOK1, TAC4, LYST, VPS13B

Caption: The ligands and downstream components involved in DFG5/DCW1 dependent hyphal regulation and Hog1 signaling as well as the cell wall protein substrates for Dfg5p and Dcw1p are to be determined.
